EC 2.7.8.17: UDP-N-acetylglucosamine-lysosomal-enzyme N-acetylglucosaminephosphotransferase (BRENDA) (part 3 of 3)

Protein in Danio rerio: studied in [Qian 2015]
Natural substrates and products in Danio rerio: UDP-N-acetyl-D-glucosamine + lysosomal-enzyme D-mannose -> UMP + lysosomal-enzyme N-acetyl-D-glucosaminyl-phospho-D-mannose [Qian 2015]
Metals and ions in Danio rerio: Mn2+ (required) [Qian 2015]
Function in Danio rerio: malfunction (some mutations in the Stealth domain harboring the catalytic site greatly impaires the activity of the enzyme without affecting its Golgi localization and proteolytic processing. Missense mutations in conserved cysteine residues in the Notch repeat 1 domain do not affect the catalytic activity but impair mannose phosphorylation of certain lysosomal hydrolases) [Qian 2015]; identification of domains of the enzyme involved in catalytic function, overview [Qian 2015]; physiological function (the enzyme UDP-GlcNAc:lysosomal enzyme GlcNAc-1-phosphotransferase is involved in lysosomal enzyme recognition. UDP-GlcNAc:lysosomal enzyme GlcNAc-1-phosphotransferase tags newly synthesized lysosomal enzymes with mannose 6-phosphate recognition markers, which are required for their targeting to the endolysosomal system) [Qian 2015]
Localisation in Danio rerio: lysosome [Qian 2015]
Variants in Danio rerio: C447Y (site-directed mutagenesis, the mutation does not affect the catalytic activity of the GlcNAc-1-phosphotransferase. Enzyme-deficient embryos rescued with C447Y mRNA only corrects 84% of mutational features, and embryos rescued with the mutant mRNA appear visually different, i.e. shorter, from embryos rescued with wild-type mRNA) [Qian 2015]; C473S (site-directed mutagenesis, the mutation does not affect the catalytic activity of the GlcNAc-1-phosphotransferase. Enzyme-deficient embryos rescued with C473S mRNA only corrects 80% of mutational features, and embryos rescued with the mutant mRNA appear visually different, i.e. shorter, from embryos rescued with wild-type mRNA) [Qian 2015]; generation of GNPTAB-deficient zebrafish, comprehensive analysis of the remaining missense mutations in GNPTAB reported in human mucolipidosis II and III alphabeta-patients using cell- and zebrafish-based approaches [Qian 2015]
Subunits in Danio rerio: heterodimer (alphabeta) [Qian 2015]
pH optimum in Danio rerio: 7.4 (assay at) [Qian 2015]
Temperature optimum in Danio rerio: 37 °C (assay at) [Qian 2015]
Cloning in Danio rerio: gene GNPTAB encodes the alpha- and beta-subunits of GlcNAc-1-phosphotransferase, low efficiency of GNPTAB mRNA expression due to its large size [Qian 2015]
Names used in Danio rerio: GlcNAc-1-phosphotransferase [Qian 2015]; UDP-GlcNAc:lysosomal enzyme GlcNAc-1-phosphotransferase [Qian 2015]

Protein in Ceratitis capitata: ARG-17 strain [Guillen 1994]
Substrates and products in Ceratitis capitata: UDP-N-acetyl-D-glucosamine + methyl-alpha-D-mannoside -> UMP + N-acetyl-D-glucosamine-phospho-(methyl-alpha-D-mannoside) [Guillen 1994]; UDP-N-acetyl-D-glucosamine + uteroferrin -> ? [Guillen 1994]
Metals and ions in Ceratitis capitata: Mg2+ [Guillen 1994]; Mn2+ (20 mM Mn2+ is twice more effective than 10 mM Mg2+) [Guillen 1994]
KM in Ceratitis capitata: 0.021 mM for methyl-alpha-D-mannoside (pH 7.0, 30°C) [Guillen 1994]; 0.065 mM for uteroferrin (pH 7.0, 30°C) [Guillen 1994]; 0.2 mM for UDP-GlcNAc (pH 7.0, 30°C) [Guillen 1994]
Localisation in Ceratitis capitata: membrane (associated with) [Guillen 1994]
Source tissue in Ceratitis capitata: pupa [Guillen 1994]
pH optimum in Ceratitis capitata: 7 [Guillen 1994]
pH range in Ceratitis capitata: 5.5-8.5 (pH 5.5: about 50% of maximal activity, pH 8.5: about 75% of maximal activity) [Guillen 1994]
Temperature optimum in Ceratitis capitata: 30 °C [Guillen 1994]
Temperature range in Ceratitis capitata: 20-40 °C (20°C: about 50% of maximal activity, 40°C: about 25% of maximal activity) [Guillen 1994]

Protein in Saccharomyces cerevisiae: studied in [Lu 2012]
Function in Saccharomyces cerevisiae: malfunction (deletion of the Alg14 N-terminal region causes a severe growth defect at high temperature. Malfunction can be partially complemented by overexpression of Alg7) [Lu 2012]
Localisation in Saccharomyces cerevisiae: endoplasmic reticulum (N-terminal region of Alg14 is respnsible for its localization to the endoplasmic reticulum membrane) [Lu 2012]
Variants in Saccharomyces cerevisiae: DELTA1-47 (N-terminal region (residues 1-47) of Saccharomyces cerevisiae Alg14 localizes its green fluorescent protein fusion to the endoplasmic reticulum membrane. Coimmunoprecipitation demonstrates that the N-terminal region of Alg14 is required for direct interaction with Alg7) [Lu 2012]; G163A/G165A (mutant fails to rescue a loss of Alg14 function. Mutant is inactivated by loss of conserved G-loop) [Lu 2012]; V131A/I135A/V139A/V143A/V146A/F150A (a mutant in which six hydrophobic residues are replaced with L-Ala is able to rescue the loss of Alg14 function, indicating that the mutated hydrophobic residues do not have a deleterious effect on Alg14 activity. Growth of these cells is extremely slow at 30°C) [Lu 2012]; V131I/I135L/V139I/V143I/V146I/F150L (a mutant in which six hydrophobic residues are replaced with L-Ala is able to rescue the loss of Alg14 function) [Lu 2012]
Cloning in Saccharomyces cerevisiae: expressed in Escherichia coli [Lu 2012]
Names used in Saccharomyces cerevisiae: Alg14 [Lu 2012]

Protein in Dictyostelium discoideum: studied in [Qian 2010a]
Substrates and products in Dictyostelium discoideum: UDP-N-acetyl-D-glucosamine + methyl alpha-D-mannopyranoside -> UMP + methyl (6-O-alpha-N-acetyl-D-glucosaminylphospho)-alpha-D-mannopyranoside [Qian 2010a]
Function in Dictyostelium discoideum: malfunction (extracts of two mutant cell lines transfer UDP-N-acetyl-D-glucosamine from N-acetyl-D-glucosamine to mannose residues at less than 5% the wild type value. In addition, the lysosomal hydrolases of these mutant clones fail to bind to a cation-independent mannose 6-phosphate receptor affinity column) [Qian 2010a]
pH optimum in Dictyostelium discoideum: 7.4 (assay at) [Qian 2010a]
Temperature optimum in Dictyostelium discoideum: 37 °C (assay at) [Qian 2010a]
Names used in Dictyostelium discoideum: gpt1 [Qian 2010a]; UDP-GlcNAc:glycoprotein N-acetylglucosamine-1-phosphotransferase [Qian 2010a]

Protein in Felis catus: M3W9A8 [Wang 2018]
Variants in Felis catus: mucolipidosis II in cats is caused by a deficiency of N-acetylglucosamine-1-phosphotransferase. All affected cats tested are homozygous for a single base substitution (c.2644C > T) in exon 13 of GNPTAB. The variant results in a premature stop codon (p.Gln882*) which predicts severe truncation and complete dysfunction of the GNPTAB enzyme [Wang 2018]
Application in Felis catus: medicine (mucolipidosis II in cats is caused by a deficiency of N-acetylglucosamine-1-phosphotransferase. All affected cats tested are homozygous for a single base substitution (c.2644C > T) in exon 13 of GNPTAB. The variant results in a premature stop codon (p.Gln882*) which predicts severe truncation and complete dysfunction of the GNPTAB enzyme. About 140 GNPTAB variants have been described in human ML II patients, with 41.3% nonsense/missense mutations, nine occurring in the same gene region as in this feline model) [Wang 2018]
Names used in Felis catus: GNPTAB [Wang 2018]

Protein in Cricetulus griseus: studied in [Reitman 1981b]
Localisation in Cricetulus griseus: membrane (associated with) [Reitman 1981b]
Source tissue in Cricetulus griseus: ovary [Reitman 1981b]

Protein in Ceratitis capitata ARG-17: ARG-17 strain [Guillen 1994]
Substrates and products in Ceratitis capitata ARG-17: UDP-N-acetyl-D-glucosamine + methyl-alpha-D-mannoside -> UMP + N-acetyl-D-glucosamine-phospho-(methyl-alpha-D-mannoside) [Guillen 1994]; UDP-N-acetyl-D-glucosamine + uteroferrin -> ? [Guillen 1994]

Protein in Ovis aries: studied in [Reitman 1984]
Source tissue in Ovis aries: liver [Reitman 1984]

References:
[Reitman 1981b] Reitman, M.L.; Kornfeld, S. UDP-N-acetylglucosamine:glycoprotein N-acetylglucosamine-1-phosphotransferase. Proposed enzyme for the phosphorylation of the high mannose oligosaccharide units of lysosomal enzymes (1981), J. Biol. Chem., 256, 4275-4281.
[Reitman 1984] Reitman, M.L.; Lang, L.; Kornfeld, S. UDP-N-acetylglucosamine: lysosomal enzyme N-acetylglucosamine-1-phosphotransferase (1984), Methods Enzymol., 107, 163-172.
[Guillen 1994] Guillen, E.; Quesada-Allue, L.A.; Couso, R.O. UDP-N-acetylglucosamine: glycoprotein N-acetylglucosamine-1-phosphotransferase activity in pupae of the Mediterranean fruit fly Ceratitis capitata (1994), Insect Biochem. Mol. Biol., 24, 213-219.
[Lu 2012] Lu, J.; Takahashi, T.; Ohoka, A.; Nakajima, K.; Hashimoto, R.; Miura, N.; Tachikawa, H.; Gao, X.D. Alg14 organizes the formation of a multiglycosyltransferase complex involved in initiation of lipid-linked oligosaccharide biosynthesis (2012), Glycobiology, 22, 504-516.
[Qian 2010a] Qian, Y.; West, C.M.; Kornfeld, S. UDP-GlcNAc:Glycoprotein N-acetylglucosamine-1-phosphotransferase mediates the initial step in the formation of the methylphosphomannosyl residues on the high mannose oligosaccharides of Dictyostelium discoideum glycoproteins (2010), Biochem. Biophys. Res. Commun., 393, 678-681.
[Qian 2015] Qian, Y.; van Meel, E.; Flanagan-Steet, H.; Yox, A.; Steet, R.; Kornfeld, S. Analysis of mucolipidosis II/III GNPTAB missense mutations identifies domains of UDP-GlcNAc:lysosomal enzyme GlcNAc-1-phosphotransferase involved in catalytic function and lysosomal enzyme recognition (2015), J. Biol. Chem., 290, 3045-3056.
[Wang 2018] Wang, P.; Mazrier, H.; Rae, J.C.; Raj, K.; Giger, U. A GNPTAB nonsense variant is associated with feline mucolipidosis II (I-cell disease) (2018), BMC Vet. Res., 14, 416 .